A human signalling or metabolic network element (an asterisk marks a variant)

[Definition]
PhIP -- CYP1A2 >> NAT2 -> N-OAc-PhIP == DNA

[Steps]
Step 1: PhIP (2-Amino-1-methyl-6-phenylimidazo[4, 5-b]pyridine) is converted or moved to N-OAc-PhIP (2-Acetoxyamino-1-methyl-6-phenylimidazo[4, 5-b]pyridine) by CYP1A2, then NAT2.
Step 2: N-OAc-PhIP forms a complex with DNA.

[Perturbants]
  C16038 (PhIP)  2-Amino-1-methyl-6-phenylimidazo[4,5-b]pyridine

[Metabolites]
  2-Acetoxyamino-1-methyl-6-phenylimidazo[4,5-b]pyridine (C20287)
  DNA (C00039)

[Genes]
  CYP1A2; cytochrome P450 family 1 subfamily A member 2 (GeneID 1544)
  NAT2; N-acetyltransferase 2 (GeneID 10)

The network described above: PhIP to DNA adducts
KEGG network element N01370, Homo sapiens
Type: Env factor

[Network maps]
  DNA adduct formation (cancer) (nt06250)

[Pathways]
  Chemical carcinogenesis - DNA adducts (hsa05204)

[Diseases]
  Breast cancer (H00031)
  Colorectal cancer (H00020)

[References]
  Patterson AD et al. Xenobiotic metabolism: a view through the metabolometer. Chem Res Toxicol 23:851-60 (2010) doi:10.1021/tx100020p
  Snyderwine EG et al. Mammary gland carcinogenesis by food-derived heterocyclic amines and studies on the mechanisms of carcinogenesis of 2-amino-1-methyl-6-phenylimidazo[4,5-b]pyridine (PhIP). Mutat Res 506-507:145-52 (2002) doi:10.1016/s0027-5107(02)00161-6
  Snyderwine EG. Mammary gland carcinogenesis by food-derived heterocyclic amines: metabolism and additional factors influencing carcinogenesis by 2-amino-1-methyl-6-phenylimidazo[4,5-b]pyridine (PhIP). Environ Mol Mutagen 39:165-70 (2002) doi:10.1002/em.10053
  Williams JA and Phillips DH. Mammary expression of xenobiotic metabolizing enzymes and their potential role in breast cancer. Cancer Res 60:4667-77 (2000)
  Dubuisson JG and Gaubatz JW. Bioactivation of the proximal food mutagen 2-hydroxyamino-1-methyl-6-phenylimidazo[4,5-b]pyridine (N-OH-PhIP) to DNA-binding species by human mammary gland enzymes. Nutrition 14:683-6 (1998) PMID:9760588
